CALCR signalling
Organism: Homo sapiens
Source: CellChatDB v2

Ligand -> receptor pairs (+ joins subunits):
ADM -> CALCR (secreted signaling; KEGG: hsa04080)
ADM -> CALCRL (secreted signaling; KEGG: hsa04080)
CALCA -> CALCR (secreted signaling; KEGG: hsa04080)
CALCA -> CALCRL (secreted signaling; KEGG: hsa04080)
CALCB -> CALCR (secreted signaling; KEGG: hsa04080)
CALCB -> CALCRL (secreted signaling; KEGG: hsa04080)
IAPP -> CALCR (secreted signaling; KEGG: hsa04080)
IAPP -> CALCRL (secreted signaling; KEGG: hsa04080)

Ligand-side genes: ADM (Pro-adrenomedullin); CALCA (Calcitonin gene-related peptide 1); CALCB (Calcitonin gene-related peptide 2); IAPP (Islet amyloid polypeptide)
Receptor genes: CALCR (Calcitonin receptor); CALCRL (Calcitonin gene-related peptide type 1 receptor)